Possible Mus musculus genes, matched automatically to the figure's text: Atf2, H2-S, Prc1

Caption: The model of stress -signalling to PRC1: In the nucleus of resting cells, a sub-population of MK2 (and MK3) is associated to PRC1 via specific interaction to Edr2 (and/or Edr1). A distinct, probably more abundant sub-population of MK2 (and MK3) exists in complex with p38α (or p38β). On stimulation of the p38 pathway, p38 is phosphorylated by MKK3 or MKK6 and, in turn, phosphorylates MK2 (and MK3). As a result of phosphorylation, the p38/MK2 complex becomes unstable (), the nuclear export signal of MK2 is unmasked (; ) and the sub-population of MK2 formerly bound to p38 is exported to the cytoplasm meeting its substrates such as Hsp25 and mRNA-binding proteins as tristetraprolin (TTP) (). Activated p38 may partially leave the nucleus (), but also remains in the nucleus to phosphorylate transcription factors, such as ATF2 () or MEF2 (), as well as PRC1-bound MK2/3. Activation of PRC-bound MK2/3 by p38 leads to phosphorylation of components of PRC1, such as Bmi1 (), and contributes to chromatin remodelling. Black balls symbolize phosphorylations.
Paper: MAPKAP kinase MK2 maintains self-renewal capacity of haematopoietic stem cells. Jessica Schwermann, et al. EMBO J. 2009 May 20;28(10):1392-1406. PMC2688528, F7
Pathway figure: Model of stress -signalling to PRC1: In the nucleus of resting cells, a sub-population of MK2 (and MK3) is associated to PRC1 via specific interaction to Edr2 (and/or Edr1)
